Pathway figure: Genomic and functional divergence of oxalate metabolism pathways in bacteria from contrasting ecosystems
Paper: Genomic and functional divergence of oxalate metabolism pathways in bacteria from contrasting ecosystems. Arun N. Prasanna, et al. Microb Genom. 2026;12(2). PMC12927642, F1

Caption: Reactions involved in oxalate metabolism. The pathways shown are in condensed form (i.e. only substrate and main intermediates are shown). Detailed reactions are described by Palmieri et al. [11]. The green arrow indicates the biosynthesis route. HP, hydroxypyruvate; PG, phosphoglycerate; TS, tartronate semialdehyde; H2O2, hydrogen peroxide; Fdred, Ferredoxin (reduced)
